Only the classical role of the Fanconi anemia (FA) pathway in the repair of interstrand cross-links (ICLs) is depicted, which involves highly coordinated protein–DNA and protein–protein interactions in the nucleus
Risk of Human Papillomavirus Infection in Cancer-Prone Individuals: What We Know. Ruby Khoury, et al. Viruses. 2018 Jan;10(1):47. PMC5795460, F1

Only the classical role of the Fanconi anemia (FA) pathway in the repair of interstrand cross-links (ICLs) is depicted, which involves highly coordinated protein–DNA and protein–protein interactions in the nucleus. Other reported functions of the FA pathway in replication stabilization, origin firing, and cytokinesis are not shown, but are reviewed in detail in []. In response to ICL formation, the FA core complex (pink circles), including Fanconi Anemia Complementation Group (FANC) A (FANCA), assembles near the lesion, and this activation drives the ubiquitination, by FANCL, of two central pathway components FANCD2 and FANCI (yellow squares), and their recruitment. These initial steps require the activity of the ataxia-telangectasia mutated (ATM) and ataxia-telangectasia and Rad-3 related (ATR) DNA damage sensor kinases. The formation of the central "ID" complex is followed by the activity of endonucleases and translesion polymerases (grey squares) for ICL unhooking and bypass. Finally, the recruitment of homologous recombination proteins (blue diamonds) completes the repair process. Some examples of HPV interactions with the FA pathway are depicted in grey. Pink bar: interstrand cross link in the DNA double helix. Arrow: activation, hatched line: inhibition, hexagon: HPV, hexagon with circular arrow: HPV replication. LOF: loss of function. BRCA: Breast cancer susceptibility protein; PALB: Partner and localizer of BRCA2; BRIP: BRCA interacting protein; RFWD: ring finger and WD repeat domain protein; XRCC: X-ray repair cross complimenting protein; UBE2T: Ubiquitin conjugating enzyme E2 T; REV7: DNA polymerase zeta processivity subunit also known as MAD2L2 (mitotic arrest deficient 2 like 2); SLX: structure specific endonuclease subunit; ERCC: excision repair 1 protein.

Automatic matches of the figure's words to Homo sapiens gene names (unchecked): FANCG, FANCC, ATR, FANCA, FANCF, FANCE, ATM, FANCB, FANCM, FANCL, FANCI, FANCD2
Automatic matches of the figure's words to Mus musculus gene names (unchecked): Fancg, Fancc, Atr, Fanca, Fancf, Fance, Atm, Fancb, Fancm, Fancl, Ube2t, Fanci, Fancd2, Palb2, Slx4, Ercc4, Rad51c, Brca1, Xrcc2, Rfwd3, Rad51
